RU 5135
Homo sapiens, Comparative Toxicogenomics Database, MeSH C032061

Interactions in context:
- RU 5135 binds to and results in decreased activity of GLRA1 protein (PMID 15081878)
